Computational Models Describing Possible Mechanisms for Generation of Excessive Beta Oscillations in Parkinson’s Disease
Computational Models Describing Possible Mechanisms for Generation of Excessive Beta Oscillations in Parkinson’s Disease. Alex Pavlides, et al. PLoS Comput Biol. 2015 Dec;11(12):e1004609. PMC4684204, F1

A) Major connections of the basal ganglia. Arrows denote excitatory connections and lines ending with circles denote inhibitory connections. The pathway which denotes cortical feedback via the hyperdirect pathway is highlighted with dashed lines. B) Summary of selected results of Tachibana et al. [], who recorded activity of STN and GPe neurons in intact monkey model of Parkinson’s disease, and after blocking various inputs to the neurons in the vicinity of the recording electrode. Red lines indicate inputs that when blocked caused suppression of beta oscillations while the blue line indicates the striatal input to the GPe that when blocked did not reduce significantly the power of beta oscillations in the activity of recorded GPe neurons. C) A resonance model which includes time delays between the excitatory and inhibitory populations of the cortex, time delays between STN and GPe populations, time delays in the inhibitory GPe-GPe connections and further time delays connecting the cortex to the STN. This model also includes sigmoid activation functions for the STN, GPe, E and I populations which describe the input-output relationships of neurons in the populations. w ij and T ij denote the strength and delay of synaptic connections between neural populations i and j, where i and j can be equal to C for cortex, S for STN or G for GPe. Parameters shown in green are being fitted to the data. D) A feedback model that is identical to the model in panel C apart from including the time delayed connection between the STN and cortex, which forms a feedback loop between STN-GPe circuit and cortex. E) A linear model with time delay only in the cortical feedback.

Automatic matches of the figure's words to Mus musculus gene names (unchecked): gp, Cs, gs, Gs
